E3 ubiquitin ligase: Tnfaip1 (tumor necrosis factor, alpha-induced protein 1 (endothelial))
Species: Mus musculus
Database: UbiBrowser, known E3 ligase substrates
Description: E3 family: BTB_OTHER

Substrates (1):
- Rhoa (ras homolog family member A): PMID 22199232
